LINC01787 (Homo sapiens): relations recorded in Comparative Toxicogenomics Database

LINC01787 is affected by O-methyleugenol [PMID 32234424]; benzo[a]pyrene [PMID 32234424]; sodium arsenite [PMID 29301061].